MNXR184952: reaction in the MetaNetX namespace

Reaction: Ser-Gly + p-Hydroxyphenylacetothiohydroximate = (Z)-1-(L-cysteinylglycin-S-yl)-N-hydroxy-2-(4-hydroxyphenyl)ethan-1-imine + H2O
Mass and charge balanced.
Compounds:
- Ser-Gly (MNXM1371767; chebi:74814), C5H10N2O4, charge 0, SMILES N[C@@H](CO)C(=O)NCC(=O)O
- p-Hydroxyphenylacetothiohydroximate (MNXM7617; chebi:80981), C8H9NO2S, charge 0, SMILES O/N=C(\S)CC1=CC=C(O)C=C1
- (Z)-1-(L-cysteinylglycin-S-yl)-N-hydroxy-2-(4-hydroxyphenyl)ethan-1-imine (MNXM818489; metacycM:CPD-20052), C13H17N3O5S, charge 0, SMILES [NH3+][C@@H](CS/C(CC1=CC=C(O)C=C1)=N\O)C(=O)NCC(=O)[O-]
- H2O (WATER; mnx:WATER), H2O, charge 0, SMILES [H]O[H]
EC numbers: 4.4.1.M2

The same reaction in each source database:
- MetaCyc RXN-18760: (Z)-1-(L-cysteinylglycin-S-yl)-N-hydroxy-2-(4-hydroxyphenyl)ethan-1-imine + H2O => (Z)-N-hydroxy-2-(4-hydroxyphenyl)acetimidothioate + L-seryl-glycine + H+
- ModelSEED rxn43080: H2O + (E)-1-(L-cysteinylglycin-S-yl)-N-hydroxy-2-(4-hydroxyphenyl)ethan-1-imine = H+ + L-Serylglycine + p-Hydroxyphenylacetothiohydroximate
